Pathway: selenocysteinyl-tRNA(Sec) biosynthesis
Organism: Streptococcus pyogenes serotype M2 (strain MGAS10270)

Class: Aminoacyl-tRNA biosynthesis

Sub-pathway: L-seryl-tRNA(Sec) from L-serine and tRNA(Sec)
Step 1 of 1: Serine--tRNA ligase, gene serS (MGAS10270_Spy1550), UniProt Q1JFE4, EC 6.1.1.11
  tRNA(Ser) + L-serine + ATP = L-seryl-tRNA(Ser) + AMP + diphosphate + H(+) [RHEA:12292]
  tRNA(Sec) + L-serine + ATP = L-seryl-tRNA(Sec) + AMP + diphosphate + H(+) [RHEA:42580]
  Location: Cytoplasm
  Evidence for the pathway: by sequence model
